Therapeutic Interventions to Disrupt the Protein Synthetic Machinery in Melanoma
Therapeutic Interventions to Disrupt the Protein Synthetic Machinery in Melanoma. Gregory R. Kardos, et al. Pigment Cell Melanoma Res. ;28(5):501-519. PMC4716672, F3

(A) Diagram of how the MAPK pathway, PI3K pathway, and p53 modulate protein synthetic machinery. (B) Pol I transcription can be regulated by many different mechanisms. This figure depicts the regulatory methods most relevant to melanoma. UBF, TBP, and TIF-IA can all be regulated by the MAPK pathway via ERK1/2. The PI3K/AKT/mTOR pathway regulates transcription through the phosphorylation of UBF and TIF-IA. AKT also regulates Pol I transcription through mTORC1-independent mechanisms. p53 is able to impair Pol I transcription by inhibiting SL1 binding to UBF. Nonspecific inhibitors of Pol I transcription include cisplatin, BMH-21, and CX-3543 which disrupt transcription through activity on genomic DNA. Drugs targeting signaling pathways can also exert effect through disruption of Pol I transcription. BRAF and MEK inhibitors impair ERK1/2 ability to activate UBF, TBP, and TIF-IA. TOR kinase inhibitors (TOR-KIs) and rapalogs impair the ability of mTOR to activate UBF and TIF-IA. PI3K/TOR-KIs also prevent feedback activation of PI3K by mTOR inhibition and prevent mTORC1-independent Pol I activation by AKT. CX-5461 acts independently of mTOR and MAPK pathways by preventing SL1 complex association. (C) eIF4F complex inhibition. mTOR regulates eIF4F activity through 4EBP1 and p70S6K. Rapalogs, TOR-KIs, PI3K/TOR-KIs, and amino acid starvation can all inhibit mTOR activity, thus reducing mRNA translation. Regulation of translation through the MAPK pathway can be inhibited at the point of MNK1/2 by cercosporamide. Multiple drugs targeting the eIF4F complex are currently under investigation as potential cancer therapeutics. These include eIF4A inhibitors, inhibitors of eIF4E/eIF4G interaction, eIF4E cap-binding activity, and antisense oligonucleotide inhibitors of eIF4E. Furthermore, the biogenesis of 60S and 40S subunits necessary for mRNA translation can be impaired via ribosomal protein (RP) knockdown, or various Pol I disruptors. (D) Ternary complex inhibition. Activation of any of the eIF2α kinases causes phosphorylation of eIF2α, leading to sequestration of eIF2B, preventing GEF activity needed to continue translation. Many stresses can lead to kinase activation. Amino acid starvation or the mimicking of uncharged tRNA can activate GCN2. ER stress is a common activator of PERK. N,N’-diarylureas are activators of HRI, and PTEN activity independent of PI3K/AKT can lead to PKR activation. In addition, inhibitors of eIF2α phosphatase activity such as salubrinal can block eIF2B function.

Candidate Homo sapiens genes, from OCR of the figure and alias matching: MTOR, PTEN, POLI, TBP, PDCD4, MT-TA
